Type: small molecule
Organism: Homo sapiens

Curated causal relations that act on it:
1. PCC (complex: PCCA, PCCB) down-regulates the quantity of [this small molecule] by chemical modification.
  Evidence (PMID 15890657; Homo sapiens): Propionyl-CoA carboxylase (PCC) is a biotin-dependent mitochondrial enzyme that catalyzes the conversion of propionyl-CoA to D-methylmalonyl-CoA. PCC consists of two heterologous subunits, alpha PCC and beta PCC, which are encoded by the nuclear PCCA and PCCB genes, respectively.

Regulated entity: propionyl-CoA(4-)
Identifier: CHEBI:57392